One subsystem of Kulyashov2020 - Genome-Scale Metabolic Model for Geobacillus icigianus (BioModels BIOMD0000001091), a genome-scale metabolic model of Geobacillus icigianus: 18 reactions and 23 genes.
The model assigns no subsystems; reactions are grouped by the KEGG pathway of their KEGG reaction, so a group may be only a fragment of its pathway.

1. 5-methyltetrahydrofolate:NADP+ oxidoreductase, EC 1.5.1.20
   5-Methyltetrahydrofolate + NADP <-> H+ + 5-10-Methylenetetrahydrofolate + NADPH  (cytosol)
   Genes: EP10_07935

2. 5,10-Methylenetetrahydrofolate:glycine hydroxymethyltransferase, EC 2.1.2.1
   Glycine + H2O + 5-10-Methylenetetrahydrofolate <-> L-Serine + Tetrahydrofolate  (cytosol)
   Genes: EP10_10230 and KFX33093.1

3. 5-Formyltetrahydrofolate:L-glutamate N-formiminotransferase, EC 2.1.2.5
   5-Formyltetrahydrofolate + L-Glutamate <-> N-Formyl-L-glutamate + H+ + Tetrahydrofolate  (cytosol)
   Genes: KFX36693.1 and KFX36471.1 and EP10_01300

4. rxn03005, EC 2.1.2.2
   N-Formyl-GAR + 2 H+ + Tetrahydrofolate <-> GAR + H2O + 5-10-Methenyltetrahydrofolate  (cytosol)
   Genes: EP10_03085 and KFX35717.1

5. 10-Formyltetrahydrofolate:5'-phosphoribosylglycinamide formyltransferase, EC 2.1.2.2
   10-Formyltetrahydrofolate + GAR <-> N-Formyl-GAR + H+ + Tetrahydrofolate  (cytosol)
   Genes: (EP10_03085 and KFX35717.1) or (EP10_03085 and KFX35717.1)

6. 10-Formyltetrahydrofolate:5'-phosphoribosyl-5-amino-4-imidazolecarboxamide formyltransferase, EC 2.1.2.3
   10-Formyltetrahydrofolate + AICAR <-> FAICAR + Tetrahydrofolate  (cytosol)
   Genes: EP10_03080 and KFX35716.1

7. 5-Methyltetrahydrofolate:L-homocysteine S-methyltransferase, EC 2.1.1.13
   5-Methyltetrahydrofolate + Homocysteine <-> L-Methionine + Tetrahydrofolate  (cytosol)
   Genes: EP10_07930

8. S-aminomethyldihydrolipoylprotein:(6S)-tetrahydrofolate aminomethyltransferase (ammonia-forming), EC 2.1.2.10
   S-Aminomethyldihydrolipoylprotein + Tetrahydrofolate -> Dihydrolipolprotein + 5-10-Methylenetetrahydrofolate + NH3  (cytosol)
   Genes: (EP10_03790 and EP10_05750) or (EP10_03085 and KFX35717.1)

9. 5,10-methylenetetrahydrofolate:NADP+ oxidoreductase, EC 1.5.1.5
   5-10-Methylenetetrahydrofolate + NADP <-> 5-10-Methenyltetrahydrofolate + NADPH  (cytosol)
   Genes: EP10_06915

10. 5,10-Methenyltetrahydrofolate 5-hydrolase (decyclizing), EC 3.5.4.9
   H2O + 5-10-Methenyltetrahydrofolate <-> 10-Formyltetrahydrofolate + H+  (cytosol)
   Genes: EP10_06915

11. 10-Formyltetrahydrofolate amidohydrolase, EC 3.5.1.10
   10-Formyltetrahydrofolate + H2O -> Formate + H+ + Tetrahydrofolate  (cytosol)
   Genes: KFX33940.1 and EP10_08000

12. 5,6,7,8-tetrahydrofolate:NADP+ oxidoreductase, EC 1.5.1.3
   NADP + Tetrahydrofolate <-> Dihydrofolate + H+ + NADPH  (cytosol)
   Genes: KFX35654.1 and EP10_11265 and KFX32872.1

13. dihydrofolate:NADP+ oxidoreductase, EC 1.5.1.3
   Dihydrofolate + NADP <-> Folate + H+ + NADPH  (cytosol)
   Genes: KFX35654.1 and EP10_11265 and KFX32872.1

14. 5-Formiminotetrahydrofolate:L-glutamate N-formiminotransferase, EC 2.1.2.5
   5-Formiminotetrahydrofolate + L-Glutamate <-> N-Formimino-L-glutamate + Tetrahydrofolate  (cytosol)
   Genes: KFX36693.1 and KFX36471.1 and EP10_01300

15. S-Aminomethyldihydrolipoylprotein:(6S)-tetrahydrofolate aminomethyltransferase (ammonia-forming), EC 2.1.2.10
   H2O + 5-10-Methenyltetrahydrofolate <-> 5-Formyltetrahydrofolate + H+  (cytosol)
   Genes: EP10_03085 and KFX35717.1

16. 5-Formyltetrahydrofolate cyclo-ligase (ADP-forming), EC 6.3.3.2
   5-Formyltetrahydrofolate + ATP -> ADP + 5-10-Methenyltetrahydrofolate + Phosphate  (cytosol)
   Genes: EP10_05630 or KFX33486.1

17. 5-methyltetrahydrofolate:NAD+ oxidoreductase, EC 1.5.1.20
   5-Methyltetrahydrofolate + NAD <-> H+ + 5-10-Methylenetetrahydrofolate + NADH  (cytosol)
   Genes: EP10_07935

18. 5,10-Methylenetetrahydrofolate:dUMP C-methyltransferase, EC 2.1.1.45
   dUMP + 5-10-Methylenetetrahydrofolate -> Dihydrofolate + dTMP  (cytosol)
   Genes: EP10_11260 and KFX32871.1

Subsystem: One carbon pool by folate